Automatic matches of the figure's words to Homo sapiens gene names (unchecked): EGF, TGFA, NGF, LTA, CD40, LTBR, LCK, ZAP70, TAB1, WNK1, RELA, RELB, TNF, PLCG2, CARD11

Caption: Overview of differential gene expression within NF-κB pathway induced by LaW37 in Caco-2 cells. Effects of 6 h incubation of Lactobacillus acidophilus W37 (LaW37) (107 CFU/mL) on Caco-2 genes related NF-κB pathway signaling indicate a downregulation of this pathway. Red indicates upregulation and green indicates downregulation (p < 0.05).
Paper: Lactobacillus acidophilus Attenuates Salmonella-Induced Stress of Epithelial Cells by Modulating Tight-Junction Genes and Cytokine Responses. Alexia F. P. Lépine, et al. Front Microbiol. 2018;9:1439. PMC6036613, F3
Pathway figure: NFKB pathway induced by LaW37 in Caco-2 cells
